A compound

[Reactions]
* 3 3'-(Hydroxy)phthioceranyl-2'-palmitoyl(stearoyl)-2-O-sulfo-alpha,alpha-trehalose <=> 3,6,6'-Tris-(hydroxy)phthioceranyl-2-palmitoyl(stearoyl)-2'-sulfo-alpha,alpha-trehalose + 2 this compound (R12348, EC 2.3.1.284)

The compound described above: 2'-Palmitoyl/stearoyl-2-O-sulfo-alpha,alpha-trehalose
KEGG compound C22096
